Pathway figure: SL signalling pathway [Modified from Wang et al
Paper: Role of Strigolactones: Signalling and Crosstalk with Other Phytohormones. Mohammad Faizan, et al. Open Life Sci. 2020;15:217-228. PMC8114782, F2

Caption: Overview of the SL signalling pathway [Modified from Wang et al. ()]
